Curated chemical-gene interactions, Comparative Toxicogenomics Database
Organism: Rattus norvegicus

Interactions in context:
- the compound binds to and results in increased activity of OPRK1 protein (PMID 11676193)
- norbinaltorphimine inhibits the reaction [the compound binds to and results in increased activity of OPRK1 protein] (PMID 11676193)

Compound: naloxone benzoylhydrazone (MeSH C058380)
